One subsystem of iEC1344_C, a genome-scale metabolic model of Escherichia coli C: 1 reaction and 1 gene.
The model file names no subsystems; reactions are grouped by the subsystem or pathway that their identifiers have in BiGG, VMH, KEGG or MetaCyc, so a group may be only a fragment of its pathway.

1. Glutathione peridoxase, EC 1.11.1.9
   2 Reduced glutathione + Hydrogen peroxide → Oxidized glutathione + 2 H2O  (cytosol)
   Genes: BtuE [locus_2641]

Subsystem: Glutathione metabolism